Relations of Homo sapiens PSD2-AS1 in Comparative Toxicogenomics Database, through Pathway Commons

PSD2-AS1 is affected by methylisothiazolinone [PMID 31629900].